WNT signaling (SPIKE map) (part 2 of 6)

Organism: Homo sapiens

Wnt proteins are secreted lipid-modified glycoproteins that are required for basic developmental processes, such as cell-fate specification, progenitor-cell proliferation and the control of asymmetric cell division, in many different species and organs. There are at least three different Wnt pathways: the canonical pathway, (right), the Wnt/Ca2+ pathway (up-left) and the planar cell polarity (PCP) pathway (down-left). In the canonical Wnt pathway, the major effect of Wnt ligand binding to the receptors of the Frizzled and lipoprotein receptor-related protein (Lrp) families is the stabilization of cytoplasmic beta-catenin through inhibition of the beta-catenin degradation complex. Beta-catenin is then enters to the nucleus, activating Wnt-regulated genes (e.g., MYC) through its interaction with TCF (T-cell factor) family transcription factors and concomitant recruitment of coactivators. WNT/Ca2+ signaling is mediated through G proteins and phospholipases and leads to transient increases in cytoplasmic free calcium that subsequently activate the kinase PKC (protein kinase C) and CAMKII (calcium calmodulin mediated kinase II) and the phosphatase calcineurin. The WNT/Ca2+ pathway regulate the ventral cell fates, inhibit the dorsal axis formation, and mediate tissue separation and cell movements during gastrulation. Planar cell polarity (PCP) signaling leads to the activation of the small GTPases RHOA (RAS homologue gene-family member A) and RAC1, which activate the stress kinase JNK (Jun N-terminal kinase) and ROCK1 (RHO-associated coiled-coil-containing protein kinase 1) leading to the remodeling of the cytoskeleton and changes in cell adhesion and motility. The PCP pathway is crucial during major developmental processes like the convergent extension, neural tube closure, eyelid closure, hair bundle orientation in inner ear sensory cells, and hair follicle orientation in the skin.

70. Regulation_of_PKA (PRKA)_on_LRP6_using_Phosphorylation (phosphorylation): NonActive_LRP6 => Active_LRP6
   catalyst: Active_Protein kinase, cAMP-dependent
71. Regulation_of_DAAM1_on_PFN1_using_Physical Interaction (conformational transition): NonActive_PFN1 => Active_PFN1
   catalyst: Active_DAAM1
72. Regulation_of_RAC1_on_SET_using_Physical Interaction (conformational transition): NonActive_SET => Active_SET
   catalyst: Active_RAC1
73. Regulation_of_GNB2_on_DVL1_using_Physical Interaction (conformational transition): NonActive_DVL1 => Active_DVL1
   inhibitor: Active_GNB2
74. Regulation_of_NET1_on_RHOA_using_Other: NonActive_RHOA => Active_RHOA
   catalyst: Active_NET1
75. Regulation_of_MAPK8_on_f-actin_using_Indirect: NonActive_filamentous actin => Active_filamentous actin
   catalyst: Active_MAPK8
76. Regulation_of_DAB2_on_AXIN1_using_Physical Interaction (conformational transition): NonActive_AXIN1 => Active_AXIN1
   catalyst: Active_DAB2
77. Regulation_of_Axin/GSK3 _on_GSK3B_using_Physical Interaction (conformational transition): NonActive_GSK3B => Active_GSK3B
   catalyst: Active_beta catenin phosphrylation (pre-destruction complex)
78. Regulation_of_DVL1_on_DAAM1_using_Physical Interaction (conformational transition): NonActive_DAAM1 => Active_DAAM1
   catalyst: Active_DVL1
79. Regulation_of_ARHGEF18_on_RHOA_using_Other: NonActive_RHOA => Active_RHOA
   catalyst: Active_ARHGEF18
80. Regulation_of_DAAM1_on_DVL1_using_Physical Interaction (conformational transition): NonActive_DVL1 => Active_DVL1
   catalyst: Active_DAAM1
81. Regulation_of_WNT5A_on_ROR2_using_Physical Interaction (conformational transition): NonActive_ROR2 => Active_ROR2
   catalyst: Active_WNT5A
82. Regulation_of_ARHGEF2_on_RHOA_using_Other: NonActive_RHOA => Active_RHOA
   catalyst: Active_ARHGEF2
83. Regulation_of_DAAM1_on_RHOA_using_Other: NonActive_RHOA => Active_RHOA
   catalyst: Active_DAAM1
84. Regulation_of_DVL2_on_ARRB2_using_Physical Interaction (conformational transition): NonActive_ARRB2 => Active_ARRB2
   catalyst: Active_DVL2
85. Regulation_of_ARHGEF19_on_RHOA_using_Other: NonActive_RHOA => Active_RHOA
   catalyst: Active_ARHGEF19
86. Regulation_of_ROCK1_on_myosin phosphatase_using_Phosphorylation (phosphorylation): NonActive_myosin phosphatase => Active_myosin phosphatase
   inhibitor: Active_ROCK1
87. Regulation_of_ARHGEF19_on_CDC42_using_Other: NonActive_CDC42 => Active_CDC42
   catalyst: Active_ARHGEF19
88. Regulation_of_ROCK1_on_PFN2_using_Phosphorylation (phosphorylation): NonActive_PFN2 => Active_PFN2
   catalyst: Active_ROCK1
89. Regulation_of_PPP2CA_on_AXIN1_using_Dephosphorylation (dephosphorylation): NonActive_AXIN1 => Active_AXIN1
   inhibitor: Active_PPP2CA
90. Regulation_of_ARHGEF19_on_RAC1_using_Other: NonActive_RAC1 => Active_RAC1
   catalyst: Active_ARHGEF19
91. Regulation_of_MARK2_on_DVL3_using_Phosphorylation (phosphorylation): NonActive_DVL3 => Active_DVL3
   catalyst: Active_MARK2
92. Regulation_of_CK2_on_CDH1_using_Phosphorylation (phosphorylation): NonActive_CDH1 => Active_CDH1
   catalyst: Active_Caseine Kinase 2
93. Regulation_of_CK2_on_CTNNB1_using_Phosphorylation (phosphorylation): NonActive_CTNNB1 => Active_CTNNB1
   catalyst: Active_Caseine Kinase 2
94. Regulation_of_GNAO1_on_DVL1_using_Physical Interaction (conformational transition): NonActive_DVL1 => Active_DVL1
   catalyst: Active_GNAO1
95. Regulation_of_PAK1_on_CTNNB1_using_Phosphorylation (phosphorylation): NonActive_CTNNB1 => Active_CTNNB1
   catalyst: Active_PAK1
96. Regulation_of_CDC42_on_PAK1_using_Physical Interaction (conformational transition): NonActive_PAK1 => Active_PAK1
   catalyst: Active_CDC42
97. Regulation_of_RAC1_on_PAK1_using_Physical Interaction (conformational transition): NonActive_PAK1 => Active_PAK1
   catalyst: Active_RAC1
98. Regulation_of_PIAS4_on_TCF7L2_using_Sumoylation: NonActive_TCF7L2 => Active_TCF7L2
   catalyst: Active_PIAS4
99. Regulation_of_INVS_on_DVL1_using_Physical Interaction (conformational transition): NonActive_DVL1 => Active_DVL1
   inhibitor: Active_INVS
100. Regulation_of_DVL1_on_RAC1_using_Physical Interaction (conformational transition): NonActive_RAC1 => Active_RAC1
   catalyst: Active_DVL1
101. Regulation_of_CCDC88C_on_DVL1_using_Physical Interaction (conformational transition): NonActive_DVL1 => Active_DVL1
   inhibitor: Active_CCDC88C
102. Regulation_of_WWOX_on_DVL2_using_Physical Interaction (conformational transition): NonActive_DVL2 => Active_DVL2
   inhibitor: Active_WWOX
103. Regulation_of_NLK_on_LEF/TCF-BETA CATENIN_using_Phosphorylation (phosphorylation): NonActive_LEG/TCF-BETA CATENIN => Active_LEG/TCF-BETA CATENIN
   inhibitor: Active_NLK
104. Regulation_of_SOX4_on_LEF/TCF-BETA CATENIN_using_Physical Interaction (conformational transition): NonActive_LEG/TCF-BETA CATENIN => Active_LEG/TCF-BETA CATENIN
   catalyst: Active_SOX4
105. Regulation_of_MIR200A_on_CTNNB1_using_N/A: NonActive_CTNNB1 => Active_CTNNB1
   inhibitor: Active_MIR200A
106. Regulation_of_SOX17_on_LEF/TCF-BETA CATENIN_using_Physical Interaction (conformational transition): NonActive_LEG/TCF-BETA CATENIN => Active_LEG/TCF-BETA CATENIN
   inhibitor: Active_SOX17
107. Regulation_of_ARHGEF7_on_RAC1_using_Other: NonActive_RAC1 => Active_RAC1
   catalyst: Active_ARHGEF7
108. Regulation_of_ARHGEF7_on_CDC42_using_Other: NonActive_CDC42 => Active_CDC42
   catalyst: Active_ARHGEF7
109. Regulation_of_MAPK8_on_ATF2_using_Phosphorylation (phosphorylation): NonActive_ATF2 => Active_ATF2
   catalyst: Active_MAPK8
110. Regulation_of_MMP14_on_PTK7_using_Protein Degradation (degradation): NonActive_PTK7 => Active_PTK7
   inhibitor: Active_MMP14
111. Regulation_of_WNT1_on_PAX2_using_Other: NonActive_PAX2 => Active_PAX2
   catalyst: Active_WNT1
112. Regulation_of_SMAD2_on_LEF/TCF-BETA CATENIN_using_Physical Interaction (conformational transition): NonActive_LEG/TCF-BETA CATENIN => Active_LEG/TCF-BETA CATENIN
   catalyst: Active_SMAD2
113. Regulation_of_SMAD3_on_LEF/TCF-BETA CATENIN_using_Physical Interaction (conformational transition): NonActive_LEG/TCF-BETA CATENIN => Active_LEG/TCF-BETA CATENIN
   catalyst: Active_SMAD3
114. Regulation_of_LEF/TCF-BETA CATENIN_on_SMAD2_using_Physical Interaction (conformational transition): NonActive_SMAD2 => Active_SMAD2
   catalyst: Active_LEG/TCF-BETA CATENIN
115. Regulation_of_LEF/TCF-BETA CATENIN_on_SMAD3_using_Physical Interaction (conformational transition): NonActive_SMAD3 => Active_SMAD3
   catalyst: Active_LEG/TCF-BETA CATENIN
116. Regulation_of_GRB2_on_PAK1_using_Physical Interaction (conformational transition): NonActive_PAK1 => Active_PAK1
   catalyst: Active_GRB2
117. Regulation_of_RHOA_on_ROCK1_using_Other: NonActive_ROCK1 => Active_ROCK1
   catalyst: Active_RHOA
118. Regulation_of_NKD1_on_DVL3_using_Physical Interaction (conformational transition): NonActive_DVL3 => Active_DVL3
   inhibitor: Active_NKD1
119. Regulation_of_NKD1_on_CTNNB1_using_Physical Interaction (conformational transition): NonActive_CTNNB1 => Active_CTNNB1
   inhibitor: Active_NKD1
120. Regulation_of_PKA (PRKA)_on_FRAT1_using_Phosphorylation (phosphorylation): NonActive_FRAT1 => Active_FRAT1
   inhibitor: Active_Protein kinase, cAMP-dependent
121. Regulation_of_PPP2CA_on_APC_using_Dephosphorylation (dephosphorylation): NonActive_APC => Active_APC
   inhibitor: Active_PPP2CA
122. Regulation_of_APC_on_LEF/TCF-BETA CATENIN_using_Physical Interaction (conformational transition): NonActive_LEG/TCF-BETA CATENIN => Active_LEG/TCF-BETA CATENIN
   inhibitor: Active_APC
123. Regulation_of_CK2_on_APC_using_Phosphorylation (phosphorylation): NonActive_APC => Active_APC
   catalyst: Active_Caseine Kinase 2
124. Regulation_of_WNT5A_on_FZD5_using_Physical Interaction (conformational transition): NonActive_FZD5 => Active_FZD5
   catalyst: Active_WNT5A
125. Regulation_of_MAP3K7_on_MAP2K4_using_Phosphorylation (phosphorylation): NonActive_MAP2K4 => Active_MAP2K4
   catalyst: Active_MAP3K7
126. Regulation_of_GSK3B_on_APC_using_Phosphorylation (phosphorylation): NonActive_APC => Active_APC
   catalyst: Active_GSK3B
127. Regulation_of_PLCD1_on_DAG_using_Other: Diacylglycerol => Diacylglycerol
   catalyst: Active_PLCD1
128. Regulation_of_PLCG1_on_DAG_using_Other: Diacylglycerol => Diacylglycerol
   catalyst: Active_PLCG1
129. Regulation_of_PLCG2_on_DAG_using_Other: Diacylglycerol => Diacylglycerol
   catalyst: Active_PLCG2
130. Regulation_of_PLCE1_on_DAG_using_Other: Diacylglycerol => Diacylglycerol
   catalyst: Active_PLCE1
131. Regulation_of_PLCH1_on_DAG_using_Other: Diacylglycerol => Diacylglycerol
   catalyst: Active_PLCH1
132. Regulation_of_PLCZ1_on_DAG_using_Other: Diacylglycerol => Diacylglycerol
   catalyst: Active_PLCZ1
133. Regulation_of_PLCH2_on_DAG_using_Other: Diacylglycerol => Diacylglycerol
   catalyst: Active_PLCH2
134. Regulation_of_CAMK2_on_NFAT5_using_Hydroxylation: NonActive_NFAT5 => Active_NFAT5
   catalyst: Active_CAMK-II (A-B-G-D)
135. Regulation_of_CAMK2_on_NFATC1_using_Hydroxylation: NonActive_NFATC1 => Active_NFATC1
   catalyst: Active_CAMK-II (A-B-G-D)
136. Regulation_of_CAMK2_on_NFATC2_using_Hydroxylation: NonActive_NFATC2 => Active_NFATC2
   catalyst: Active_CAMK-II (A-B-G-D)
137. Regulation_of_CAMK2_on_NFATC3_using_Hydroxylation: NonActive_NFATC3 => Active_NFATC3
   catalyst: Active_CAMK-II (A-B-G-D)
138. Regulation_of_CAMK2_on_NFATC4_using_Hydroxylation: NonActive_NFATC4 => Active_NFATC4
   catalyst: Active_CAMK-II (A-B-G-D)
139. Regulation_of_SOST_on_LRP6_using_Physical Interaction (conformational transition): NonActive_LRP6 => Active_LRP6
   inhibitor: Active_SOST
140. Regulation_of_SOST_on_LRP5_using_Physical Interaction (conformational transition): NonActive_LRP5 => Active_LRP5
   inhibitor: Active_SOST
141. Regulation_of_WNT16_on_FZ-LRP5/6_using_Physical Interaction (conformational transition): NonActive_Frizzled-LRP5/6 WNT receptor => Active_Frizzled-LRP5/6 WNT receptor
   catalyst: Active_WNT16
142. Regulation_of_WNT1_on_FZ-LRP5/6_using_Physical Interaction (conformational transition): NonActive_Frizzled-LRP5/6 WNT receptor => Active_Frizzled-LRP5/6 WNT receptor
   catalyst: Active_WNT1
143. Regulation_of_WNT2_on_FZ-LRP5/6_using_Physical Interaction (conformational transition): NonActive_Frizzled-LRP5/6 WNT receptor => Active_Frizzled-LRP5/6 WNT receptor
   catalyst: Active_WNT2
144. Regulation_of_WNT3_on_FZ-LRP5/6_using_Physical Interaction (conformational transition): NonActive_Frizzled-LRP5/6 WNT receptor => Active_Frizzled-LRP5/6 WNT receptor
   catalyst: Active_WNT3
145. Regulation_of_WNT6_on_FZ-LRP5/6_using_Physical Interaction (conformational transition): NonActive_Frizzled-LRP5/6 WNT receptor => Active_Frizzled-LRP5/6 WNT receptor
   catalyst: Active_WNT6
146. Regulation_of_WNT7A_on_FZ-LRP5/6_using_Physical Interaction (conformational transition): NonActive_Frizzled-LRP5/6 WNT receptor => Active_Frizzled-LRP5/6 WNT receptor
   catalyst: Active_WNT7A
147. Regulation_of_WNT7B_on_FZ-LRP5/6_using_Physical Interaction (conformational transition): NonActive_Frizzled-LRP5/6 WNT receptor => Active_Frizzled-LRP5/6 WNT receptor
   catalyst: Active_WNT7B
148. Regulation_of_WNT8A_on_FZ-LRP5/6_using_Physical Interaction (conformational transition): NonActive_Frizzled-LRP5/6 WNT receptor => Active_Frizzled-LRP5/6 WNT receptor
   catalyst: Active_WNT8A
149. Regulation_of_WNT8B_on_FZ-LRP5/6_using_Physical Interaction (conformational transition): NonActive_Frizzled-LRP5/6 WNT receptor => Active_Frizzled-LRP5/6 WNT receptor
   catalyst: Active_WNT8B
150. Regulation_of_WNT10B_on_FZ-LRP5/6_using_Physical Interaction (conformational transition): NonActive_Frizzled-LRP5/6 WNT receptor => Active_Frizzled-LRP5/6 WNT receptor
   catalyst: Active_WNT10B
151. Regulation_of_WNT2B_on_FZ-LRP5/6_using_Physical Interaction (conformational transition): NonActive_Frizzled-LRP5/6 WNT receptor => Active_Frizzled-LRP5/6 WNT receptor
   catalyst: Active_WNT2B
152. Regulation_of_WNT9A_on_FZ-LRP5/6_using_Physical Interaction (conformational transition): NonActive_Frizzled-LRP5/6 WNT receptor => Active_Frizzled-LRP5/6 WNT receptor
   catalyst: Active_WNT9A
153. Regulation_of_WNT9B_on_FZ-LRP5/6_using_Physical Interaction (conformational transition): NonActive_Frizzled-LRP5/6 WNT receptor => Active_Frizzled-LRP5/6 WNT receptor
   catalyst: Active_WNT9B
154. Regulation_of_WNT10A_on_FZ-LRP5/6_using_Physical Interaction (conformational transition): NonActive_Frizzled-LRP5/6 WNT receptor => Active_Frizzled-LRP5/6 WNT receptor
   catalyst: Active_WNT10A
155. Regulation_of_WNT5B_on_FZ-LRP5/6_using_Physical Interaction (conformational transition): NonActive_Frizzled-LRP5/6 WNT receptor => Active_Frizzled-LRP5/6 WNT receptor
   catalyst: Active_WNT5B
156. Regulation_of_WNT3A_on_FZ-LRP5/6_using_Physical Interaction (conformational transition): NonActive_Frizzled-LRP5/6 WNT receptor => Active_Frizzled-LRP5/6 WNT receptor
   catalyst: Active_WNT3A
157. Regulation_of_CK2_on_DVL2_using_Phosphorylation (phosphorylation): NonActive_DVL2 => Active_DVL2
   catalyst: Active_Caseine Kinase 2
158. Regulation_of_CK2_on_DVL3_using_Phosphorylation (phosphorylation): NonActive_DVL3 => Active_DVL3
   catalyst: Active_Caseine Kinase 2
159. Regulation_of_CK2_on_DVL1_using_Phosphorylation (phosphorylation): NonActive_DVL1 => Active_DVL1
   catalyst: Active_Caseine Kinase 2
160. Regulation_of_LRP6_on_GSK3B_using_Physical Interaction (conformational transition): NonActive_GSK3B => Active_GSK3B
   inhibitor: Active_LRP6
161. Regulation_of_LRP5_on_GSK3B_using_Physical Interaction (conformational transition): NonActive_GSK3B => Active_GSK3B
   inhibitor: Active_LRP5
162. Regulation_of_DIXDC1_on_DVL2_using_Physical Interaction (conformational transition): NonActive_DVL2 => Active_DVL2
   catalyst: Active_DIXDC1
163. Regulation_of_DIXDC1_on_DVL3_using_Physical Interaction (conformational transition): NonActive_DVL3 => Active_DVL3
   catalyst: Active_DIXDC1
164. Regulation_of_DIXDC1_on_DVL1_using_Physical Interaction (conformational transition): NonActive_DVL1 => Active_DVL1
   catalyst: Active_DIXDC1
165. Regulation_of_PLCD1_on_IP3_using_Other: inositol 1,4,5-trisphosphate  => inositol 1,4,5-trisphosphate 
   catalyst: Active_PLCD1
166. Regulation_of_PLCG1_on_IP3_using_Other: inositol 1,4,5-trisphosphate  => inositol 1,4,5-trisphosphate 
   catalyst: Active_PLCG1
167. Regulation_of_PLCG2_on_IP3_using_Other: inositol 1,4,5-trisphosphate  => inositol 1,4,5-trisphosphate 
   catalyst: Active_PLCG2
168. Regulation_of_PLCE1_on_IP3_using_Other: inositol 1,4,5-trisphosphate  => inositol 1,4,5-trisphosphate 
   catalyst: Active_PLCE1
169. Regulation_of_PLCH1_on_IP3_using_Other: inositol 1,4,5-trisphosphate  => inositol 1,4,5-trisphosphate 
   catalyst: Active_PLCH1
170. Regulation_of_PLCZ1_on_IP3_using_Other: inositol 1,4,5-trisphosphate  => inositol 1,4,5-trisphosphate 
   catalyst: Active_PLCZ1
171. Regulation_of_PLCH2_on_IP3_using_Other: inositol 1,4,5-trisphosphate  => inositol 1,4,5-trisphosphate 
   catalyst: Active_PLCH2
172. Regulation_of_DAG_on_PRKCB_using_Other: NonActive_PRKCB => Active_PRKCB
   catalyst: Diacylglycerol
173. Regulation_of_DAG_on_PRKCE_using_Other: NonActive_PRKCE => Active_PRKCE
   catalyst: Diacylglycerol
174. Regulation_of_DAG_on_PRKCD_using_Other: NonActive_PRKCD => Active_PRKCD
   catalyst: Diacylglycerol
175. Regulation_of_DAG_on_PRKCA_using_Other: NonActive_PRKCA => Active_PRKCA
   catalyst: Diacylglycerol
176. Regulation_of_DAG_on_PRKCZ_using_Other: NonActive_PRKCZ => Active_PRKCZ
   catalyst: Diacylglycerol
177. Regulation_of_DAG_on_PRKCQ_using_Other: NonActive_PRKCQ => Active_PRKCQ
   catalyst: Diacylglycerol
178. Regulation_of_DAG_on_PRKCH_using_Other: NonActive_PRKCH => Active_PRKCH
   catalyst: Diacylglycerol
179. Regulation_of_DAG_on_PRKCI_using_Other: NonActive_PRKCI => Active_PRKCI
   catalyst: Diacylglycerol
180. Regulation_of_DAG_on_PRKCG_using_Other: NonActive_PRKCG => Active_PRKCG
   catalyst: Diacylglycerol
181. Regulation_of_DAG_on_PKN1_using_Other: NonActive_PKN1 => Active_PKN1
   catalyst: Diacylglycerol
182. Regulation_of_DAG_on_PRKD1_using_Other: NonActive_PRKD1 => Active_PRKD1
   catalyst: Diacylglycerol
183. Regulation_of_DAG_on_PRKD3_using_Other: NonActive_PRKD3 => Active_PRKD3
   catalyst: Diacylglycerol
184. Regulation_of_DAG_on_PKN2_using_Other: NonActive_PKN2 => Active_PKN2
   catalyst: Diacylglycerol
185. Regulation_of_DAG_on_ZMYND8_using_Other: NonActive_ZMYND8 => Active_ZMYND8
   catalyst: Diacylglycerol
186. Regulation_of_DAG_on_PRKCSH_using_Other: NonActive_PRKCSH => Active_PRKCSH
   catalyst: Diacylglycerol
187. Regulation_of_PPP3 (Calcineurin)_on_NFAT5_using_Dephosphorylation (dephosphorylation): NonActive_NFAT5 => Active_NFAT5
   catalyst: Active_PPP3 (Calcineurin) regulatory and catalytic subunits
188. Regulation_of_PPP3 (Calcineurin)_on_NFATC1_using_Dephosphorylation (dephosphorylation): NonActive_NFATC1 => Active_NFATC1
   catalyst: Active_PPP3 (Calcineurin) regulatory and catalytic subunits
189. Regulation_of_PPP3 (Calcineurin)_on_NFATC2_using_Dephosphorylation (dephosphorylation): NonActive_NFATC2 => Active_NFATC2
   catalyst: Active_PPP3 (Calcineurin) regulatory and catalytic subunits
190. Regulation_of_PPP3 (Calcineurin)_on_NFATC3_using_Dephosphorylation (dephosphorylation): NonActive_NFATC3 => Active_NFATC3
   catalyst: Active_PPP3 (Calcineurin) regulatory and catalytic subunits
191. Regulation_of_PPP3 (Calcineurin)_on_NFATC4_using_Dephosphorylation (dephosphorylation): NonActive_NFATC4 => Active_NFATC4
   catalyst: Active_PPP3 (Calcineurin) regulatory and catalytic subunits
192. Regulation_of_SMURF1_on_PRICKLE1_using_Ubiquitination (ubiquitination): NonActive_PRICKLE1 => Active_PRICKLE1
   inhibitor: Active_SMURF1
193. Regulation_of_SMURF2_on_PRICKLE1_using_Ubiquitination (ubiquitination): NonActive_PRICKLE1 => Active_PRICKLE1
   inhibitor: Active_SMURF2
194. Regulation_of_Ca_2+_on_PRKCB_using_Other: NonActive_PRKCB => Active_PRKCB
   catalyst: Ca_2+
195. Regulation_of_Ca_2+_on_PRKCE_using_Other: NonActive_PRKCE => Active_PRKCE
   catalyst: Ca_2+
196. Regulation_of_Ca_2+_on_PRKCD_using_Other: NonActive_PRKCD => Active_PRKCD
   catalyst: Ca_2+
197. Regulation_of_Ca_2+_on_PRKCA_using_Other: NonActive_PRKCA => Active_PRKCA
   catalyst: Ca_2+
198. Regulation_of_Ca_2+_on_PRKCZ_using_Other: NonActive_PRKCZ => Active_PRKCZ
   catalyst: Ca_2+
199. Regulation_of_Ca_2+_on_PRKCQ_using_Other: NonActive_PRKCQ => Active_PRKCQ
   catalyst: Ca_2+
200. Regulation_of_Ca_2+_on_PRKCH_using_Other: NonActive_PRKCH => Active_PRKCH
   catalyst: Ca_2+
201. Regulation_of_Ca_2+_on_PRKCI_using_Other: NonActive_PRKCI => Active_PRKCI
   catalyst: Ca_2+
202. Regulation_of_Ca_2+_on_PRKCG_using_Other: NonActive_PRKCG => Active_PRKCG
   catalyst: Ca_2+
203. Regulation_of_Ca_2+_on_PKN1_using_Other: NonActive_PKN1 => Active_PKN1
   catalyst: Ca_2+
204. Regulation_of_Ca_2+_on_PRKD1_using_Other: NonActive_PRKD1 => Active_PRKD1
   catalyst: Ca_2+
205. Regulation_of_Ca_2+_on_PRKD3_using_Other: NonActive_PRKD3 => Active_PRKD3
   catalyst: Ca_2+
206. Regulation_of_Ca_2+_on_PKN2_using_Other: NonActive_PKN2 => Active_PKN2
   catalyst: Ca_2+
207. Regulation_of_Ca_2+_on_ZMYND8_using_Other: NonActive_ZMYND8 => Active_ZMYND8
   catalyst: Ca_2+
208. Regulation_of_Ca_2+_on_PRKCSH_using_Other: NonActive_PRKCSH => Active_PRKCSH
   catalyst: Ca_2+
209. Regulation_of_GNA13_on_DVL2_using_Physical Interaction (conformational transition): NonActive_DVL2 => Active_DVL2
   catalyst: Active_GNA13
210. Regulation_of_GNA13_on_DVL3_using_Physical Interaction (conformational transition): NonActive_DVL3 => Active_DVL3
   catalyst: Active_GNA13
211. Regulation_of_GNA13_on_DVL1_using_Physical Interaction (conformational transition): NonActive_DVL1 => Active_DVL1
   catalyst: Active_GNA13
212. Regulation_of_CSNK1A1_on_LRP6_using_Phosphorylation (phosphorylation): NonActive_LRP6 => Active_LRP6
   catalyst: Active_CSNK1A1
213. Regulation_of_CSNK1A1L_on_LRP6_using_Phosphorylation (phosphorylation): NonActive_LRP6 => Active_LRP6
   catalyst: Active_CSNK1A1L
214. Regulation_of_CSNK1D_on_LRP6_using_Phosphorylation (phosphorylation): NonActive_LRP6 => Active_LRP6
   catalyst: Active_CSNK1D
215. Regulation_of_CSNK1E_on_LRP6_using_Phosphorylation (phosphorylation): NonActive_LRP6 => Active_LRP6
   catalyst: Active_CSNK1E
216. Regulation_of_CSNK1G1_on_LRP6_using_Phosphorylation (phosphorylation): NonActive_LRP6 => Active_LRP6
   catalyst: Active_CSNK1G1
217. Regulation_of_CSNK1G2_on_LRP6_using_Phosphorylation (phosphorylation): NonActive_LRP6 => Active_LRP6
   catalyst: Active_CSNK1G2
218. Regulation_of_CSNK1G3_on_LRP6_using_Phosphorylation (phosphorylation): NonActive_LRP6 => Active_LRP6
   catalyst: Active_CSNK1G3
219. Regulation_of_SIRT1_on_DVL2_using_Physical Interaction (conformational transition): NonActive_DVL2 => Active_DVL2
   catalyst: Active_SIRT1
220. Regulation_of_SIRT1_on_DVL3_using_Physical Interaction (conformational transition): NonActive_DVL3 => Active_DVL3
   catalyst: Active_SIRT1
221. Regulation_of_SIRT1_on_DVL1_using_Physical Interaction (conformational transition): NonActive_DVL1 => Active_DVL1
   catalyst: Active_SIRT1
222. Regulation_of_Ca_2+_on_CALML3_using_Physical Interaction (conformational transition): NonActive_CALML3 => Active_CALML3
   catalyst: Ca_2+
223. Regulation_of_Ca_2+_on_CALML5_using_Physical Interaction (conformational transition): NonActive_CALML5 => Active_CALML5
   catalyst: Ca_2+
224. Regulation_of_Ca_2+_on_CALML4_using_Physical Interaction (conformational transition): NonActive_CALML4 => Active_CALML4
   catalyst: Ca_2+
225. Regulation_of_Ca_2+_on_CALML6_using_Physical Interaction (conformational transition): NonActive_CALML6 => Active_CALML6
   catalyst: Ca_2+
226. Regulation_of_CUL3-KLHL12_on_DVL2_using_Polyubiquitination: NonActive_DVL2 => Active_DVL2
   inhibitor: Active_KLHL12-Cullin-3 ubiquitin ligase 
227. Regulation_of_CUL3-KLHL12_on_DVL3_using_Polyubiquitination: NonActive_DVL3 => Active_DVL3
   inhibitor: Active_KLHL12-Cullin-3 ubiquitin ligase 
228. Regulation_of_CUL3-KLHL12_on_DVL1_using_Polyubiquitination: NonActive_DVL1 => Active_DVL1
   inhibitor: Active_KLHL12-Cullin-3 ubiquitin ligase 
229. Regulation_of_PORCN_on_WNT16_using_N/A: NonActive_WNT16 => Active_WNT16
   catalyst: Active_PORCN
230. Regulation_of_PORCN_on_WNT1_using_N/A: NonActive_WNT1 => Active_WNT1
   catalyst: Active_PORCN
231. Regulation_of_PORCN_on_WNT2_using_N/A: NonActive_WNT2 => Active_WNT2
   catalyst: Active_PORCN
232. Regulation_of_PORCN_on_WNT3_using_N/A: NonActive_WNT3 => Active_WNT3
   catalyst: Active_PORCN
233. Regulation_of_PORCN_on_WNT6_using_N/A: NonActive_WNT6 => Active_WNT6
   catalyst: Active_PORCN
234. Regulation_of_PORCN_on_WNT7A_using_N/A: NonActive_WNT7A => Active_WNT7A
   catalyst: Active_PORCN
235. Regulation_of_PORCN_on_WNT7B_using_N/A: NonActive_WNT7B => Active_WNT7B
   catalyst: Active_PORCN
236. Regulation_of_PORCN_on_WNT8A_using_N/A: NonActive_WNT8A => Active_WNT8A
   catalyst: Active_PORCN
237. Regulation_of_PORCN_on_WNT8B_using_N/A: NonActive_WNT8B => Active_WNT8B
   catalyst: Active_PORCN
238. Regulation_of_PORCN_on_WNT10B_using_N/A: NonActive_WNT10B => Active_WNT10B
   catalyst: Active_PORCN
239. Regulation_of_PORCN_on_WNT2B_using_N/A: NonActive_WNT2B => Active_WNT2B
   catalyst: Active_PORCN
240. Regulation_of_PORCN_on_WNT9A_using_N/A: NonActive_WNT9A => Active_WNT9A
   catalyst: Active_PORCN
241. Regulation_of_PORCN_on_WNT9B_using_N/A: NonActive_WNT9B => Active_WNT9B
   catalyst: Active_PORCN
242. Regulation_of_PORCN_on_WNT10A_using_N/A: NonActive_WNT10A => Active_WNT10A
   catalyst: Active_PORCN
243. Regulation_of_PORCN_on_WNT5B_using_N/A: NonActive_WNT5B => Active_WNT5B
   catalyst: Active_PORCN
244. Regulation_of_PORCN_on_WNT3A_using_N/A: NonActive_WNT3A => Active_WNT3A
   catalyst: Active_PORCN
245. Regulation_of_LEF1_on_CTNNB1_using_Physical Interaction (conformational transition): NonActive_CTNNB1 => Active_CTNNB1
   catalyst: Active_LEF1
246. Regulation_of_TCF7_on_CTNNB1_using_Physical Interaction (conformational transition): NonActive_CTNNB1 => Active_CTNNB1
   catalyst: Active_TCF7
247. Regulation_of_TCF7L1_on_CTNNB1_using_Physical Interaction (conformational transition): NonActive_CTNNB1 => Active_CTNNB1
   catalyst: Active_TCF7L1
248. Regulation_of_TCF7L2_on_CTNNB1_using_Physical Interaction (conformational transition): NonActive_CTNNB1 => Active_CTNNB1
   catalyst: Active_TCF7L2
249. Regulation_of_CER1_on_WNT16_using_N/A: NonActive_WNT16 => Active_WNT16
   inhibitor: Active_CER1
250. Regulation_of_CER1_on_WNT1_using_N/A: NonActive_WNT1 => Active_WNT1
   inhibitor: Active_CER1
251. Regulation_of_CER1_on_WNT2_using_N/A: NonActive_WNT2 => Active_WNT2
   inhibitor: Active_CER1
252. Regulation_of_CER1_on_WNT3_using_N/A: NonActive_WNT3 => Active_WNT3
   inhibitor: Active_CER1
253. Regulation_of_CER1_on_WNT6_using_N/A: NonActive_WNT6 => Active_WNT6
   inhibitor: Active_CER1
254. Regulation_of_CER1_on_WNT7A_using_N/A: NonActive_WNT7A => Active_WNT7A
   inhibitor: Active_CER1
255. Regulation_of_CER1_on_WNT7B_using_N/A: NonActive_WNT7B => Active_WNT7B
   inhibitor: Active_CER1
256. Regulation_of_CER1_on_WNT8A_using_N/A: NonActive_WNT8A => Active_WNT8A
   inhibitor: Active_CER1
257. Regulation_of_CER1_on_WNT8B_using_N/A: NonActive_WNT8B => Active_WNT8B
   inhibitor: Active_CER1
258. Regulation_of_CER1_on_WNT10B_using_N/A: NonActive_WNT10B => Active_WNT10B
   inhibitor: Active_CER1
259. Regulation_of_CER1_on_WNT2B_using_N/A: NonActive_WNT2B => Active_WNT2B
   inhibitor: Active_CER1
260. Regulation_of_CER1_on_WNT9A_using_N/A: NonActive_WNT9A => Active_WNT9A
   inhibitor: Active_CER1
261. Regulation_of_CER1_on_WNT9B_using_N/A: NonActive_WNT9B => Active_WNT9B
   inhibitor: Active_CER1
262. Regulation_of_CER1_on_WNT10A_using_N/A: NonActive_WNT10A => Active_WNT10A
   inhibitor: Active_CER1
263. Regulation_of_CER1_on_WNT5B_using_N/A: NonActive_WNT5B => Active_WNT5B
   inhibitor: Active_CER1
264. Regulation_of_CER1_on_WNT3A_using_N/A: NonActive_WNT3A => Active_WNT3A
   inhibitor: Active_CER1
265. Regulation_of_WIF1_on_WNT16_using_N/A: NonActive_WNT16 => Active_WNT16
   inhibitor: Active_WIF1
266. Regulation_of_WIF1_on_WNT1_using_N/A: NonActive_WNT1 => Active_WNT1
   inhibitor: Active_WIF1
267. Regulation_of_WIF1_on_WNT2_using_N/A: NonActive_WNT2 => Active_WNT2
   inhibitor: Active_WIF1
268. Regulation_of_WIF1_on_WNT3_using_N/A: NonActive_WNT3 => Active_WNT3
   inhibitor: Active_WIF1
269. Regulation_of_WIF1_on_WNT6_using_N/A: NonActive_WNT6 => Active_WNT6
   inhibitor: Active_WIF1
270. Regulation_of_WIF1_on_WNT7A_using_N/A: NonActive_WNT7A => Active_WNT7A
   inhibitor: Active_WIF1
271. Regulation_of_WIF1_on_WNT7B_using_N/A: NonActive_WNT7B => Active_WNT7B
   inhibitor: Active_WIF1
272. Regulation_of_WIF1_on_WNT8A_using_N/A: NonActive_WNT8A => Active_WNT8A
   inhibitor: Active_WIF1
273. Regulation_of_WIF1_on_WNT8B_using_N/A: NonActive_WNT8B => Active_WNT8B
   inhibitor: Active_WIF1
274. Regulation_of_WIF1_on_WNT10B_using_N/A: NonActive_WNT10B => Active_WNT10B
   inhibitor: Active_WIF1
275. Regulation_of_WIF1_on_WNT2B_using_N/A: NonActive_WNT2B => Active_WNT2B
   inhibitor: Active_WIF1
276. Regulation_of_WIF1_on_WNT9A_using_N/A: NonActive_WNT9A => Active_WNT9A
   inhibitor: Active_WIF1
277. Regulation_of_WIF1_on_WNT9B_using_N/A: NonActive_WNT9B => Active_WNT9B
   inhibitor: Active_WIF1
278. Regulation_of_WIF1_on_WNT10A_using_N/A: NonActive_WNT10A => Active_WNT10A
   inhibitor: Active_WIF1
279. Regulation_of_WIF1_on_WNT5B_using_N/A: NonActive_WNT5B => Active_WNT5B
   inhibitor: Active_WIF1
280. Regulation_of_WIF1_on_WNT3A_using_N/A: NonActive_WNT3A => Active_WNT3A
   inhibitor: Active_WIF1
281. Regulation_of_MYL12A_on_myosin II_using_Other: NonActive_myosin II => Active_myosin II
   catalyst: Active_MYL12A
282. Regulation_of_MYL5_on_myosin II_using_Other: NonActive_myosin II => Active_myosin II
   catalyst: Active_MYL5
283. Regulation_of_MYL10_on_myosin II_using_Other: NonActive_myosin II => Active_myosin II
   catalyst: Active_MYL10
284. Regulation_of_MYL12B_on_myosin II_using_Other: NonActive_myosin II => Active_myosin II
   catalyst: Active_MYL12B
285. Regulation_of_MYL7_on_myosin II_using_Other: NonActive_myosin II => Active_myosin II
   catalyst: Active_MYL7
286. Regulation_of_myosin phosphatase_on_MYL12A_using_Dephosphorylation (dephosphorylation): NonActive_MYL12A => Active_MYL12A
   inhibitor: Active_myosin phosphatase
287. Regulation_of_myosin phosphatase_on_MYL5_using_Dephosphorylation (dephosphorylation): NonActive_MYL5 => Active_MYL5
   inhibitor: Active_myosin phosphatase
288. Regulation_of_myosin phosphatase_on_MYL10_using_Dephosphorylation (dephosphorylation): NonActive_MYL10 => Active_MYL10
   inhibitor: Active_myosin phosphatase